Fondaparinux. (SMP0000273, PW000295)

Organism: Homo sapiens
Category: Metabolite Pathway / Drug Action

Steps
1. Coagulation factor V (F5) => Coagulation factor V (F5) (the change is not specified); enzyme: Prothrombin (F2); EC 3.4.21.5; in Extracellular Space
2. Coagulation factor VIII (F8) => Coagulation factor VIII (F8) (the change is not specified); enzyme: Prothrombin (F2); EC 3.4.21.5; in Extracellular Space
3. Coagulation factor X (F10) => Coagulation factor X (F10) (the change is not specified); enzyme: Tenase complex (F8, F9), Tissue factor:Coagulation factor VIIa (F7, F3); EC 3.4.21.22; in Extracellular Space
4. Prothrombin (F2) => Prothrombin (F2) (the change is not specified); in Extracellular Space
5. Coagulation factor XI (F11) => Coagulation factor XI (F11) (the change is not specified); enzyme: Coagulation factor XII (F12); EC 3.4.21.38
6. Coagulation factor IX (F9) => Coagulation factor IX (F9) (the change is not specified); enzyme: Coagulation factor XI (F11); EC 3.4.21.27; in Extracellular Space
7. Plasminogen (PLG) => Plasminogen (PLG) (the change is not specified); enzyme: Tissue-type plasminogen activator (PLAT); EC 3.4.21.68; in Extracellular Space
8. Fibrinogen (FGA, FGB, FGG) => Fibrin (loose) (FGA, FGB, FGG); enzyme: Prothrombin (F2); EC 3.4.21.5; in Extracellular Space
9. Fibrin (loose) (FGA, FGB, FGG) => Fibrin (mesh) (FGA, FGB, FGG); enzyme: Coagulation factor XIIIa (F13B, F13A1); EC 2.3.2.13; in Extracellular Space
10. Fibrin (mesh) (FGA, FGB, FGG) => Fibrin degradation products (FGA, FGB, FGG); enzyme: Plasminogen (PLG); EC 3.4.21.7; in Extracellular Space
11. Precursors of Prothrombin and coagulation factors VII, IX, ad X (F2) => Prothrombin and coagulation factors VII, IX and X (F2); enzyme: Vitamin K-dependent gamma-carboxylase (GGCX); EC 4.1.1.90; in Extracellular Space
12. Transport: Prothrombin and coagulation factors VII, IX and X (F2) => Prothrombin and coagulation factors VII, IX and X (F2)
13. Vitamin K1 2,3-epoxide => Reduced Vitamin K (phylloquinone); enzyme: Vitamin K epoxide reductase complex subunit 1 (VKORC1); EC 1.1.4.1
14. Reduced Vitamin K (phylloquinone) => Vitamin K1 2,3-epoxide; enzyme: Vitamin K-dependent gamma-carboxylase (GGCX); EC 4.1.1.90

Regulation
Activation (+): Collagen alpha-1(I) chain (COL1A1) [Extracellular Space]; Coagulation factor XII (F12) [Extracellular Space]; XII activated to XIIa by Collagen
Activation (+): Coagulation factor XII (F12) [Extracellular Space]; XII activated to XIIa by Plasma kallikrein; Plasma kallikrein (KLKB1) [Extracellular Space]
Activation (+): Coagulation factor XII (F12) [Extracellular Space]; Plasma prekallikrein activated to Plasma kallikrein by XIIa; Plasma kallikrein (KLKB1) [Extracellular Space]; Plasma kallikrein (KLKB1)
Activation (+): Antithrombin-III (SERPINC1) [Extracellular Space]; Fondaparinux sodium [Extracellular Space]; Fondaparinux sodium activation of Antithrombin-III
Activation (+): Coagulation factor XIII B chain (F13B); Coagulation factor XIIIa (F13B, F13A1); Coagulation factor XIII A chain (F13A1); Coagulation factor XIII A and B activate to Coagulation factor XIIIa
Activation (+): Tissue factor:Coagulation factor VIIa (F7, F3); Coagulation factor VII (F7); Tissue factor (F3); Activate Coagulatin factor VII to VIIa by binding to Tissue Factor

Linked pathways
XII activated to XIIa by Collagen; XII activated to XIIa by Plasma kallikrein; Plasma prekallikrein activated to Plasma kallikrein by XIIa; Activate Coagulatin factor VII to VIIa by binding to Tissue Factor; Coagulation factor XIII A and B activate to Coagulation factor XIIIa; Fondaparinux sodium activation of Antithrombin-III

Proteins
Coagulation factor V (F5, P12259); Antithrombin-III (SERPINC1, P01008); Fibrinogen gamma chain (FGG, P02679); Coagulation factor VIII (F8, P00451); Coagulation factor IX (F9, P00740); Tissue factor (F3, P13726); Collagen alpha-1(I) chain (COL1A1, P02452); Plasminogen (PLG, P00747); Coagulation factor X (F10, P00742); Vitamin K epoxide reductase complex subunit 1 (VKORC1, Q9BQB6); Coagulation factor VII (F7, P08709); Coagulation factor XII (F12, P00748); Coagulation factor XIII A chain (F13A1, P00488); Precursors of Prothrombin and coagulation factors VII, IX, ad X (F2, P00734); Prothrombin and coagulation factors VII, IX and X (F2, P00734); Coagulation factor XI (F11, P03951); Prothrombin (F2, P00734); Plasma kallikrein (KLKB1, P03952); Tissue-type plasminogen activator (PLAT, P00750); Coagulation factor XIII B chain (F13B, P05160); Fibrinogen alpha chain (FGA, P02671); Fibrinogen beta chain (FGB, P02675); Vitamin K-dependent gamma-carboxylase (GGCX, P38435)

Metabolites
Fondaparinux sodium; Reduced Vitamin K (phylloquinone); Vitamin K1 2,3-epoxide

Summary
Fondaparinux, also known as Arixtra, is an anticoagulant medication. It is part of a class of antithrombotic drugs, the first of this new class. In the blood capillary bed, Fondaparinux sodium activates antithrombin III. Then zooming in even further to the endoplasmic reticulum within the liver, vitamin K1 2,3-epoxide uses vitamin K epoxide reductase complex subunit 1 to become reduced vitamin K (phylloquinone), and then back to vitamin K1 2,3-epoxide continually through vitamin K-dependent gamma-carboxylase. This enzyme also catalyzes precursors of prothrombin and coagulation factors VII, IX and X to prothrombin and coagulation factors VII, IX and X. From there, these precursors and factors leave the liver cell and enter into the blood capillary bed. Once there, prothrombin is catalyzed into the protein complex prothrombinase complex which is made up of coagulation factor Xa/coagulation factor Va (platelet factor 3). These factors are joined by coagulation factor V and prothrombin. Through the two factors coagulation factor Xa and coagulation factor Va, thrombin is produced, which then uses fibrinogen alphabet, and gamma chains to create fibrin (loose). This is then turned into coagulation factor XIIIa, which is activated through coagulation factor XIII A and B chains. From here, fibrin (mesh) is produced which interacts with endothelial cells to cause coagulation. Plasmin is then created from fibrin (mesh), then joined by tissue-type plasminogen activator through plasminogen and creates fibrin degradation products. These are enzymes that stay in your blood after your body has dissolved a blood clot. Coming back to the factors transported from the liver, coagulation factor X is catalyzed into a group of enzymes called the tenase complex: coagulation factor IX and coagulation factor VIIIa (platelet factor 3). This protein complex is also contributed to by coagulation factor VIII, which through prothrombin is catalyzed into coagulation factor VIIIa. From there, this protein complex is catalyzed into prothrombinase complex, the group of proteins mentioned above, contributing to the above process ending in fibrin degradation products. Another enzyme transported from the liver is coagulation factor IX which becomes coagulation factor IXa, part of the tense complex, through coagulation factor XIa. Coagulation factor XIa is produced through coagulation factor XIIa which converts coagulation XI to become coagulation factor XIa. Coagulation factor XIIa is introduced through chain of activation starting in the endothelial cell with collagen alpha-1 (I) chain, which paired with coagulation factor XII activates coagulation factor XIIa. It is also activated through plasma prekallikrein and coagulation factor XIIa which activate plasma kallikrein, which then pairs with coagulation factor XII simultaneously with the previous collagen chain pairing to activate coagulation XIIa. Lastly, the previously transported coagulation factor VII and tissue factor coming from a vascular injury work together to activate tissue factor: coagulation factor VIIa. This enzyme helps coagulation factor X catalyze into coagulation factor Xa, to contribute to the prothrombinase complex and complete the pathway.

References
PMID 18520712, PMID 12173205, PMID 6298709, PMID 6572945, PMID 8476848, PMID 2888762, PMID 15372022, PMID 3754331, PMID 9443882, PMID 2843432